EC 3.5.1.130: [amino group carrier protein]-lysine hydrolase (BRENDA)
MetaCyc pathways: L-lysine biosynthesis V
BRENDA pathways: lysine metabolism

Protein:
- lysK (Q8VUS5); Thermus thermophilus, Thermus thermophilus DSM 7039 [Fujita 2017, Miyazaki 2002, Horie 2009]

Natural substrates and products:
- for the conversion of alpha-aminoadipate to lysine, the amino group of alpha-aminoadipate is modified by attachment to the gamma-carboxyl group of the C-terminal Glu54 of a small protein, LysW. The side chain of alpha-aminoadipate is converted to the lysyl side chain while still attached to LysW, and lysine is subsequently liberated from the LysW-lysine fusion; Thermus thermophilus, Thermus thermophilus DSM 7039 [Horie 2009]
- [carrier protein LysW]-C-terminal-gamma-(L-lysyl)-L-glutamate + H2O -> [carrier protein LysW]-C-terminal-L-glutamate + L-lysine; Thermus thermophilus, Thermus thermophilus DSM 7039 [Horie 2009]

Substrates and products:
- no substrates: [carrier protein LysW]-C-terminal-alpha-(L-lysyl)-L-glutamate, [carrier protein LysW]-13-alpha-(L-lysyl)-L-glutamate; Thermus thermophilus, Thermus thermophilus DSM 7039 [Horie 2009]
- purified LysK protein has deacetylating activities for both N2-acetyllysine and N2-acetylornithine at almost equal efficiency, reactions of EC 3.5.1.16 and EC 3.5.1.17, respectively; Thermus thermophilus [Miyazaki 2002]
- [carrier protein LysW]-C-terminal-gamma-(L-lysyl)-L-glutamate + H2O -> [carrier protein LysW]-C-terminal-L-glutamate + L-lysine; Thermus thermophilus [Fujita 2017]
- [CT10-LysW]-C-terminal-gamma-(L-lysyl)-L-glutamate + H2O -> [CT10-LysW]-C-terminal-L-glutamate + L-lysine (i.e. the C-terminal 10 residues of LysW fused with one lysine residue at its gamma-carboxyl group of C-terminal Glu54); Thermus thermophilus [Fujita 2017]

Inhibitors (-):
- [carrier protein LysW]-C-terminal-alpha-(L-lysyl)-L-glutamate; Thermus thermophilus [Horie 2009]

IC50:
- 0.00067 mM for [carrier protein LysW]-C-terminal-alpha-(L-lysyl)-L-glutamate (pH 8.0, 60°C); Thermus thermophilus [Horie 2009]

kcat/KM:
- 3.1 mM-1 s-1 for [CT10-LysW]-C-terminal-gamma-(L-lysyl)-L-glutamate (mutant R286E, pH 8.0, 60°C); Thermus thermophilus [Fujita 2017]
- 36 mM-1 s-1 for [carrier protein LysW]-C-terminal-gamma-(L-lysyl)-L-glutamate (mutant R286E, pH 8.0, 60°C); Thermus thermophilus [Fujita 2017]
- 38 mM-1 s-1 for [carrier protein LysW]-C-terminal-gamma-(L-lysyl)-L-glutamate (mutant R282E, pH 8.0, 60°C); Thermus thermophilus [Fujita 2017]
- 4.5 mM-1 s-1 for [CT10-LysW]-C-terminal-gamma-(L-lysyl)-L-glutamate (mutant R282E, pH 8.0, 60°C); Thermus thermophilus [Fujita 2017]
- 5.5 mM-1 s-1 for [CT10-LysW]-C-terminal-gamma-(L-lysyl)-L-glutamate (wild-type, pH 8.0, 60°C); Thermus thermophilus [Fujita 2017]
- 530 mM-1 s-1 for [carrier protein LysW]-C-terminal-gamma-(L-lysyl)-L-glutamate (wild-type, pH 8.0, 60°C); Thermus thermophilus [Fujita 2017]

Function:
- physiological function (a knockout mutant shows significantly slow growth on a minimal medium, and the growth is markedly improved by addition of lysine); Thermus thermophilus [Miyazaki 2002]

Variants:
- D325A (marked decrease in activity); Thermus thermophilus [Fujita 2017]
- K297E (marked decrease in activity); Thermus thermophilus [Fujita 2017]
- R282E (marked decrease in activity); Thermus thermophilus [Fujita 2017]
- R286E (marked decrease in activity); Thermus thermophilus [Fujita 2017]

Crystal structure:
- LysK in complex with lysine at a resolution of 2.4 A. The alpha-amino group of the bound lysine is oriented toward the catalytic center, which is composed of the residues coordinating divalent metal ions for the hydrolysis of the isopeptide bond. An 11 A long path leads from the active site binding lysine to the protein surface. A positively-charged surface region is located around the exit of the path; Thermus thermophilus [Fujita 2017]

Cloning:
- expression in Escherichia coli; Thermus thermophilus [Horie 2009]

Purification:
- recombinant protein; Thermus thermophilus [Horie 2009]

Names used:
- lysK; Thermus thermophilus [Fujita 2017]

References:
[Fujita 2017] Fujita, S.; Cho, S.H.; Yoshida, A.; Hasebe, F.; Tomita, T.; Kuzuyama, T.; Nishiyama, M. Crystal structure of LysK, an enzyme catalyzing the last step of lysine biosynthesis in Thermus thermophilus, in complex with lysine Insight into the mechanism for recognition of the amino-group carrier protein, LysW (2017), Biochem. Biophys. Res. Commun., 491, 409-415 .
[Miyazaki 2002] Miyazaki, J.; Kobashi, N.; Fujii, T.; Nishiyama, M.; Yamane, H. Characterization of a lysK gene as an argE homolog in Thermus thermophilus HB27 (2002), FEBS Lett., 512, 269-274 .
[Horie 2009] Horie, A.; Tomita, T.; Saiki, A.; Kono, H.; Taka, H.; Mineki, R.; Fujimura, T.; Nishiyama, C.; Kuzuyama, T.; Nishiyama, M. Discovery of proteinaceous N-modification in lysine biosynthesis of Thermus thermophilus (2009), Nat. Chem. Biol., 5, 673-679 .